MNXR192731: lipoyl:hydroperoxide oxidoreductase

Reaction: ROH + Protein N6-(lipoyl)lysine + H2O = ROOH + [Protein]-N6-[(R)-dihydrolipoyl]-L-lysine
Not balanced or not checked.
Compounds:
- ROH (MNXM162349; keggC:C01335), H4O*, charge 0, SMILES [H]O[*]([H])([H])[H]
- Protein N6-(lipoyl)lysine (MNXM741251; keggC:C16237), C8H14NOS2*, charge 0, SMILES [*]NC(=O)CCCC[C@@H]1CCSS1
- H2O (WATER; mnx:WATER), H2O, charge 0, SMILES [H]O[H]
- ROOH (MNXM730050; keggC:C15498), H4O2*, charge 0, SMILES [H]OO[*]([H])([H])[H]
- [Protein]-N6-[(R)-dihydrolipoyl]-L-lysine (MNXM731217; keggC:C16832), C8H16NOS2*, charge 0, SMILES [*]NC(=O)CCCC[C@@H](S)CCS
EC numbers: 1.11.1.28 (lipoyl-dependent peroxiredoxin)

The same reaction in each source database:
- KEGG R12602 (lipoyl:hydroperoxide oxidoreductase): [Protein]-N6-[(R)-dihydrolipoyl]-L-lysine + ROOH <=> Protein N6-(lipoyl)lysine + H2O + ROH
